MNXR202128: reaction in the MetaNetX namespace

Reaction: mesaconate + NH4(+) = (2S,3R)-3-methyl-L-aspartate
Mass and charge balanced.

The same reaction in each source database:
- Rhea 74595: (2S,3R)-3-methyl-L-aspartate = mesaconate + NH4(+)
